Organism: Mycobacterium avium (strain 104)

Member: Pup--protein ligase, gene pafA (MAV_2406), UniProt A0QFB7, EC 6.3.1.19
  ATP + [prokaryotic ubiquitin-like protein]-L-glutamate + [protein]-L-lysine = ADP + phosphate + N(6)-([prokaryotic ubiquitin-like protein]-gamma-L-glutamyl)-[protein]-L-lysine.
  Function: Catalyzes the covalent attachment of the prokaryotic ubiquitin-like protein modifier Pup to the proteasomal substrate proteins, thereby targeting them for proteasomal degradation. This tagging system is termed pupylation. The ligation reaction involves the side-chain carboxylate of the C-terminal glutamate of Pup and the side-chain amino group of a substrate lysine.
  Evidence for the pathway: by sequence model

Pathway: protein pupylation (protein modification) in Mycobacterium avium (strain 104).
